Reaction: ATP + glutathione + Glutathionylaminopropylcadaverine = ADP + Homotrypanothione + phosphate
Mass and charge balanced.

The same reaction in each source database:
- KEGG: ATP + Glutathione + Glutathionylaminopropylcadaverine <=> ADP + Orthophosphate + Homotrypanothione
- ModelSEED: ATP + GSH + Glutathionylaminopropylcadaverine = ADP + Phosphate + H+ + Homotrypanothione

Names: glutathione:glutathionylaminopropylcadaverine ligase (ADP-forming); R08355; trypanothione synthase
EC numbers: 6.3.1.9 (trypanothione synthase)
Source identifiers: KEGG R08355, ModelSEED rxn12045
MetaNetX MNXR111904
